MNXR150503: reaction in the MetaNetX namespace

Reaction: 3 S-adenosyl-L-homocysteine (MNXM1102167) + 3 H(+) (MNXM1) + a diacylglyceryl-N,N,N-trimethyl-L-homoserine (MNXM731651) = 3 S-adenosyl-L-methionine (MNXM1363767) + a diacylglycerolhomoserine (MNXM726816)
Mass and charge balanced.
Compounds:
- S-adenosyl-L-homocysteine (MNXM1102167; chebi:57856), C14H20N6O5S, charge 0, SMILES NC1=NC=NC2=C1N=CN2[C@@H]1O[C@H](CSCC[C@H]([NH3+])C(=O)[O-])[C@@H](O)[C@H]1O
- H(+) (MNXM1; mnx:PROTON), H, charge 1, SMILES [H+]
- a diacylglyceryl-N,N,N-trimethyl-L-homoserine (MNXM731651; metacycM:Diacylglycerol-NNN-trimethylhomoserines), C12H19NO7*2, charge 0, SMILES [*]C(=O)OC[C@H](COCC[C@@H](C(=O)[O-])[N+](C)(C)C)OC([*])=O
- S-adenosyl-L-methionine (MNXM1363767; chebi:59789), C15H23N6O5S, charge 1, SMILES C[S+](CC[C@H]([NH3+])C(=O)[O-])C[C@H]1O[C@@H](N2C=NC3=C2N=CN=C3N)[C@H](O)[C@@H]1O
- a diacylglycerolhomoserine (MNXM726816; metacycM:Diacylglycerolhomoserines), C9H13NO7*2, charge 0, SMILES [*]C(=O)OC[C@H](COCC[C@H]([NH3+])C(=O)[O-])OC([*])=O
EC numbers: 2.1.1.M42

The same reaction in each source database:
- MetaCyc RXN-12348: 3 S-adenosyl-L-methionine + a diacylglycerolhomoserine => a diacylglyceryl-N,N,N-trimethyl-L-homoserine + 3 S-adenosyl-L-homocysteine + 3 H+
